Zfp521 (MGI:MGI:95459)
Organism: Mus musculus
Type: Gene Ontology causal activity model

Annotated activities:
- Zfp521 acts causally upstream of or within neuron fate commitment (results in commitment to mechanoreceptor cell) [PMID 25834056]
Other statements:
- Zfp521 (located in nucleus) [PMID 12393497]